Relations of Homo sapiens PCCB in Comparative Toxicogenomics Database, through Pathway Commons
This database curates links between chemicals and genes. Its gene-to-gene pairs are inferred by rule, often only because both genes are linked to the same chemical, so the cited papers may not show a direct effect.

PCCB has its expression controlled by TGFB1 [PMID 30165855].
PCCB has its state changed by AQP7 [PMID 11972053, 32406909]; AQP9 [PMID 11972053, 19341753, 32406909]; AS3MT [PMID 28537708, 32406909]; CTSL [PMID 23968587, 32406909]; GSTO1 [PMID 16930657, 32406909]; PNP [PMID 12928150, 19248796, 32406909]; SLCO1B1 [PMID 16479312, 32406909].
PCCB is affected by 17beta-estradiol [PMID 30165855]; Bisphenol B [PMID 34186270]; CGP 52608 [PMID 28238834]; acrolein [PMID 32699268]; acrylamide [PMID 32763439]; aflatoxin B1 [PMID 20106945]; all-trans-retinoic acid [PMID 33167477]; alpha-pinene [PMID 32699268]; aristolochic acid A [PMID 33212167]; arsenite(3-) [PMID 32406909]; atrazine [PMID 22378314]; benzo[a]pyrene [PMID 27901495, 32234424]; bisphenol A [PMID 34186270, 37567409]; bisphenol F [PMID 34186270]; cadmium atom [PMID 23369406, 35301059]; copper(II) sulfate [PMID 19549813]; cyclosporin A [PMID 20106945]; doxorubicin [PMID 26873546, 29803840]; hydralazine [PMID 17183730]; isobutanol [PMID 29432896]; isotretinoin [PMID 20436886]; methyl methanesulfonate [PMID 23649840]; ozone [PMID 32699268, 35430440]; paracetamol [PMID 25704631, 29067470]; perfluorooctanoic acid [PMID 26879310].
PCCB is affected by poly(propyleneimine) analog [PMID 16308212]; sodium arsenite [PMID 28589171]; temozolomide [PMID 31758290]; thapsigargin [PMID 22378314]; tunicamycin [PMID 22378314]; urethane [PMID 28818685]; valproic acid [PMID 17183730, 29154799]; volatile organic compound [PMID 32699268].
PCCB is in a complex with G3BP1; RORA.